Reaction: beta-D-glucose + phosphoramidate + H(+) = alpha-D-glucose 1-phosphate + NH4(+)
Mass and charge balanced.
Compounds:
- beta-D-glucose (MNXM1364060; chebi:15903), C6H12O6, charge 0, SMILES OC[C@H]1O[C@@H](O)[C@H](O)[C@@H](O)[C@@H]1O
- phosphoramidate (MNXM1851; chebi:29920), H2NO3P, charge -2, SMILES [H]N([H])P(=O)([O-])[O-]
- H(+) (MNXM1; mnx:PROTON), H, charge 1, SMILES [H+]
- alpha-D-glucose 1-phosphate (MNXM1364214; chebi:58601), C6H11O9P, charge -2, SMILES O=P([O-])([O-])O[C@H]1O[C@H](CO)[C@@H](O)[C@H](O)[C@H]1O
- NH4(+) (MNXM729302; chebi:28938), H4N, charge 1, SMILES [H][N+]([H])([H])[H]

The same reaction in each source database:
- ModelSEED: H+ + beta-D-Glucose + Phosphoramidate = NH3 + Glucose-1-phosphate

Names: phosphoramidate:hexose 1-phosphotransferase; R08514; phosphoramidate--hexose phosphotransferase
EC numbers: 2.7.1.62 (phosphoramidate--hexose phosphotransferase)
Source identifiers: ModelSEED rxn15740
MetaNetX MNXR173562
